MNXR168858: sphingolipid C4-monooxygenase

Reaction: 2 Fe(II)-[cytochrome b5] (MNXM1090125) + an N-acylsphinganine (MNXM1364529) + O2 (MNXM735438) = 2 Fe(III)-[cytochrome b5] (MNXM1090126) + an N-acyl-(4R)-4-hydroxysphinganine (MNXM1107874) + H2O (WATER)
Not balanced or not checked.
EC numbers: 1.14.18.5 (sphingolipid C4-monooxygenase)

The same reaction in each source database:
- Rhea 46364: an N-acylsphinganine + 2 Fe(II)-[cytochrome b5] + O2 + 2 H(+) = an N-acyl-(4R)-4-hydroxysphinganine + 2 Fe(III)-[cytochrome b5] + H2O
